LDLRAD4 intronic SNP effect on COVID patients
Organism: Homo sapiens. WikiPathways WP4904.
Classified as: disease by infectious agent; disease pathway; Ebola hemorrhagic fever; rheumatoid arthritis; neurodevelopmental disorder pathway

A recent GWAS study was tweeted showing an intronic SNP in LDLRAD4 as relevant. This pathway summarizes what is known of the biological role of this gene and its proteins, in relationship to COVID positive patients.

How the pathway is wired (the order is not curated; it follows the arrows of the diagram):
1. Neurodevelopmental disorders -- LDLRAD4 (PMID 31602316)
2. LDLRAD4 -- LDLRAD4
3. LDLRAD4 -- NEDD4 (this step inhibits [TGF-B signaling pathway]; PMID 28888937)
4. LDLRAD4 -- hsa-miR-20a-5p (PMID 31819986)
5. NEDD4 -- NEDD4
6. NEDD4 -- [Ebola virus pathway in host]
7. hsa-miR-20a-5p inhibits ATG16L1 (PMID 26165754)
8. Rheumatoid arthritis -- LDLRAD4 (PMID 39870147)
9. Blood pressure -- LDLRAD4 (Association based on rs8096897 being linked to systolic blood pressure; PMID 19430479)
10. LDLRAD4-AS1 RNA inhibits LDLRAD4 (PMID 32111819)
11. Autophagosome formation -- ATG16L1 (PMID 26165754)
12. TGFBR2:TGFBR1 complex leads to 2xSMAD2 complex (inhibited by PMEPA1:LDLRAD4 complex; PMID 24627487, 24438557, 29945215)

Members (9): PMEPA1, NEDD4, LDLRAD4-AS1, LDLRAD4, SMAD2, hsa-miR-20a-5p, ATG16L1, TGFBR2, TGFBR1

Linked pathways: Ebola virus pathway in host; TGF-B signaling pathway
Notes on components:
- PMEPA1: Also known as TMEPAI
- LDLRAD4: Also known as C18ORF1
References:
- Yrondi A et al. (2020) Association Between Side Effects and Blood microRNA Expression Levels and Their Targeted Pathways in Patients With Major Depressive Disorder Treated by a Selective Serotonin Reuptake Inhibitor, Escitalopram: A CAN-BIND-1 Report. Int J Neuropsychopharmacol. PMID 31819986
- Liu Z et al. (2017) Low density lipoprotein receptor class A domain containing 4 (LDLRAD4) promotes tumorigenesis of hepatic cancer cells. Exp Cell Res. PMID 28888937
- Nakano N et al. (2014) C18 ORF1, a novel negative regulator of transforming growth factor-β signaling. J Biol Chem. PMID 24627487
- Vo Nguyen TT et al. (2014) TMEPAI/PMEPA1 enhances tumorigenic activities in lung cancer cells. Cancer Sci. PMID 24438557
- Song J et al. (2025) Hypomethylation of the low-density lipoprotein receptor class A domain containing 4 gene in rheumatoid arthritis. Clin Immunol. PMID 39870147
- Zarrei M et al. (2019) A large data resource of genomic copy number variation across neurodevelopmental disorders. NPJ Genom Med. PMID 31602316
- Wang IK et al. (2015) MiR-20a-5p mediates hypoxia-induced autophagy by targeting ATG16L1 in ischemic kidney injury. Life Sci. PMID 26165754
- Itoh S et al. (2018) TMEPAI family: involvement in regulation of multiple signalling pathways. J Biochem. PMID 29945215
- Huttlin EL et al. (2015) The BioPlex Network: A Systematic Exploration of the Human Interactome. Cell. PMID 26186194
- Mo S et al. (2020) Antisense lncRNA LDLRAD4-AS1 promotes metastasis by decreasing the expression of LDLRAD4 and predicts a poor prognosis in colorectal cancer. Cell Death Dis. PMID 32111819
- Levy D et al. (2009) Genome-wide association study of blood pressure and hypertension. Nat Genet. PMID 19430479